MNXR115003: peptide-methionine (R)-S-oxide reductase

Reaction: L-methionine residue + an oxidized thioredoxin + H2O = L-methionine (R)-S-oxide residue + a reduced thioredoxin
Mass and charge balanced.
Compounds:
- L-methionine residue (MNXM1928; chebi:16044), C5H9NOS*2, charge 0, SMILES [*]N[C@@H](CCSC)C([*])=O
- an oxidized thioredoxin (MNXM729078; metacycM:Ox-Thioredoxin), C10H12N4O4S2*4, charge 0, SMILES [*]NC1CSSCC(C([*])=O)NC(=O)C([*])NC(=O)C([*])NC1=O
- H2O (WATER; mnx:WATER), H2O, charge 0, SMILES [H]O[H]
- L-methionine (R)-S-oxide residue (MNXM731287; chebi:45764), C5H9NO2S*2, charge 0, SMILES [*]N[C@@H](CC[S@@](C)=O)C([*])=O
- a reduced thioredoxin (MNXM741335; metacycM:Red-Thioredoxin), C10H14N4O4S2*4, charge 0, SMILES [*]NC(CS)C(=O)NC([*])C(=O)NC([*])C(=O)NC(CS)C([*])=O
EC numbers: 1.8.4.12 (peptide-methionine (R)-S-oxide reductase)

The same reaction in each source database:
- MetaCyc 1.8.4.12-RXN: a [protein]-L-methionine + an oxidized thioredoxin + H2O <= a protein-L-methionine-(R)-S-oxide + a reduced thioredoxin
